One subsystem of OptFlux repository model iTO977, a genome-scale metabolic model of Saccharomyces cerevisiae S288C: 2 reactions and 12 genes.

1. Ubiquinol:ferricytochrome-c oxidoreductase
   2 ferrocytochrome c + Ubiquinone-6_C19H26O4 -> 2 ferricytochrome c + Ubiquinol-6_C19H28O4  (mitochondrion)
   Genes: (((((((((COB [Q0105] and COR1 [YBL045C]) and QCR7 [YDR529C]) and RIP1 [YEL024W]) and QCR6 [YFR033C]) and QCR9 [YGR183C]) and QCR10 [YHR001W_A]) and QCR8 [YJL166W]) and CYC1 [YJR048W]) and CYT1 [YOR065W]) and QCR2 [YPR191W]

2. Ferrocytochrome-c:hydrogen-peroxide oxidoreductase
   2 ferrocytochrome c + Hydrogen peroxide_H2O2 -> 2 ferricytochrome c  (mitochondrion)
   Genes: CYC1 [YJR048W] and CCP1 [YKR066C]

Genes: COB, COR1, QCR7, RIP1, QCR6, QCR9, QCR10, QCR8, CYC1, CYT1, QCR2, CCP1

Subsystem: Oxidative Phosphorylation